capsazepine
Cavia porcellus, Comparative Toxicogenomics Database, MeSH C071423

Interactions in context:
- capsazepine binds to and results in decreased activity of TRPV1 protein (PMID 12922928)
- capsazepine inhibits the reaction [TRPV1 protein results in increased susceptibility to Ethanol] (PMID 14762103)
